Inner membrane protein YcfZ (ycfZ, b1121, UniProt P75961)

Organism: Escherichia coli K-12 MG1655
General function: plasma membrane

Gene Ontology:
Function: integral component of membrane; plasma membrane